Left side:
- [alginate](n): POLYMER:11264; formula H2O(C6H7O6)n, charge (0)(-1)n; polymer of CHEBI:58187
- GDP-alpha-D-mannuronate [GDP-α-D-mannuronate]: CHEBI:84886; formula C16H20N5O17P2, charge -3; SMILES Nc1nc2c(ncn2[C@@H]2O[C@H](COP(=O)([O-])OP(=O)([O-])O[C@H]3O[C@H](C(=O)[O-])[C@@H](O)[C@H](O)[C@@H]3O)[C@@H](O)[C@H]2O)c(=O)[nH]1
Right side:
- [alginate](n+1): POLYMER:14299; formula H2O(C6H7O6)n+1, charge (0)(-1)n+1; polymer of CHEBI:58187
- GDP [GDP(3−)]: CHEBI:58189; formula C10H12N5O11P2, charge -3; SMILES Nc1nc2c(ncn2[C@@H]2O[C@H](COP(=O)([O-])OP(=O)([O-])[O-])[C@@H](O)[C@H]2O)c(=O)[nH]1
- H(+) [hydron]: CHEBI:15378; formula H, charge 1; SMILES [H+]
Status: approved, chemically balanced.

Literature: PMID:5954796

These participants make up RHEA:15637: [alginate](n) + GDP-alpha-D-mannuronate = [alginate](n+1) + GDP + H(+)
Cross-references: KEGG R03129
Comment: Alginate is a linear copolymer macromolecule composed of homopolymeric blocks of 1right4-linked beta-D-mannuronic acid and alpha-L-guluronic acid residues, covalently linked together in different sequences or blocks.
